# versatile peroxidase
EC 1.11.1.16
Class: Oxidoreductases > Acting on a peroxide as acceptor > Peroxidases
Systematic name: 1-(4-hydroxy-3-methoxyphenyl)-2-(2-methoxyphenoxy)propane-1,3-diol:hydrogen-peroxide oxidoreductase
Also called: VP; hybrid peroxidase; polyvalent peroxidase; reactive-black-5:hydrogen-peroxide oxidoreductase

Reaction:
(1) 1-(4-hydroxy-3-methoxyphenyl)-2-(2-methoxyphenoxy)propane-1,3-diol + H2O2 = 4-hydroxy-3-methoxybenzaldehyde + 2-methoxyphenol + glycolaldehyde + H2O
(2) 2 manganese(II) + 2 H+ + H2O2 = 2 manganese(III) + 2 H2O

Reactions in KEGG:
2 Manganese(2+) + Hydrogen peroxide + 2 H+ <=> 2 Manganese(3+) + 2 H2O (R00011)
Reactive black 5 + Hydrogen peroxide <=> Oxidized reactive black 5 + 2 H2O (R07612)
1-(4-Hydroxy-3-methoxyphenyl)-2-(2-methoxyphenoxy)propane-1,3-diol + Hydrogen peroxide <=> 4-Hydroxy-3-methoxy-benzaldehyde + o-Methoxyphenol + Glycolaldehyde + H2O (R11503)

Substrates:
1-(4-hydroxy-3-methoxyphenyl)-2-(2-methoxyphenoxy)propane-1,3-diol; H2O2; manganese; H+

Products:
4-hydroxy-3-methoxybenzaldehyde; 2-methoxyphenol; glycolaldehyde; H2O; manganese

Comment:
A hemoprotein. This ligninolytic peroxidase combines the substrate-specificity characteristics of the two other ligninolytic peroxidases, EC 1.11.1.13, manganese peroxidase and EC 1.11.1.14, lignin peroxidase. Unlike these two enzymes, it is also able to oxidize phenols, hydroquinones and both low- and high-redox-potential dyes, due to a hybrid molecular architecture that involves multiple binding sites for substrates [2,4].

History:
EC 1.11.1.16 created 2006, modified 2016

References:
Martinez MJ et al. Purification and catalytic properties of two manganese peroxidase isoenzymes from Pleurotus eryngii. Eur J Biochem 237:424-32 (1996) PMID:8647081
Heinfling A et al. A study on reducing substrates of manganese-oxidizing peroxidases from Pleurotus eryngii and Bjerkandera adusta. FEBS Lett 428:141-6 (1998) PMID:9654123
Ruiz-Duenas FJ et al. Molecular characterization of a novel peroxidase isolated from the ligninolytic fungus Pleurotus eryngii. Mol Microbiol 31:223-35 (1999) PMID:9987124
Camarero S et al. Description of a versatile peroxidase involved in the natural degradation of lignin that has both manganese peroxidase and lignin peroxidase substrate interaction sites. J Biol Chem 274:10324-30 (1999) PMID:10187820
Ruiz-Duenas FJ et al. Heterologous expression of Pleurotus eryngii peroxidase confirms its ability to oxidize Mn(2+) and different aromatic substrates. Appl Environ Microbiol 65:4705-7 (1999) PMID:10508113
Camarero S et al. The cloning of a new peroxidase found in lignocellulose cultures of Pleurotus eryngii and sequence comparison with other fungal peroxidases. FEMS Microbiol Lett 191:37-43 (2000) PMID:11004397
Ruiz-Duenas FJ et al. A new versatile peroxidase from Pleurotus. Biochem Soc Trans 29:116-22 (2001) PMID:11356138
Banci L et al. NMR study of manganese(II) binding by a new versatile peroxidase from the white-rot fungus Pleurotus eryngii. J Biol Inorg Chem 8:751-60 (2003) PMID:12884090
Perez-Boada M et al. Versatile peroxidase oxidation of high redox potential aromatic compounds: site-directed mutagenesis, spectroscopic and crystallographic investigation of three long-range electron transfer pathways. J Mol Biol 354:385-402 (2005) PMID:16246366
Caramelo L et al. A search for ligninolytic peroxidases in the fungus pleurotus eryngii involving alpha-keto-gamma-thiomethylbutyric acid and lignin model dimers Appl Environ Microbiol 65:916-22 (1999) PMID:10049842
